Views of data interpretation
Genome Expression Pathway Analysis Tool – Analysis and visualization of microarray gene expression data under genomic, proteomic and metabolic context. Markus Weniger, et al. BMC Bioinformatics. 2007;8:179-179. PMC1896182, F4

Views of data interpretation. The overlaid differential expression values are the result of the t-test shown in figure 3a. Node colors reflect the differential gene expression. The light gray nodes represent associated genes not on the array. a)Comparing the genes with the lowest p-value shows enriched lymphocyte activation in the GO Term enrichment analysis. b)Glucolysis KEGG map overlaid with differential expression result. c) gene association network of the glucolysis genes. d)Chromosomal location detail view of a chromosome part containing a differential expressed gene. Genes measured on the chip are marked in yellow on the chromosome, differential gene expression is shown above and below the chromosome.
